1,6-hexanediol dimethacrylate
Mus musculus, Comparative Toxicogenomics Database, MeSH C090921

Effects on cell and tissue processes:
- 1,6-hexanediol dimethacrylate results in decreased cell death, in Connective Tissue, Cell Line (PMID 20650509)
- 1,6-hexanediol dimethacrylate results in decreased DNA synthesis involved in DNA replication, in Connective Tissue, Cell Line (PMID 20650509)
